Complex: Interleukin-4 receptor-ligand type-2 complex
Organism: Homo sapiens
Complex Portal accession: CPX-624
Also called: IL-4 receptor Type II complex
Assembly: Heterotrimer

Transmembrane complex formed on the binding of extracellular interleukin-4 (IL4) to either a type-1 IL4 receptor composed of IL4R and IL2RG (CPX-8834) or a type-2 IL4 receptor, composed of IL4R and IL13RA1. Ligand binding results in the assembly of the complete complex, which induces signalling mediated principally through the IL4R chain and involves activation of the transcription factor, signal transducer and activator of transcription-6 (STAT6). Signalling via the type-2 receptor occurs upon IL4 binding to IL4R first and then recruiting IL13RA1 to form the signalling complex. IL4 binding to IL4RAinduces the phosphorylation of JAK1 and JAK2 associated with IL4R and TYK2 associated with IL13RA1, resulting in STAT6 phosphorylation and translocation to the nucleus and transcription of IL4-responsive genes. IL4 mediated signalling through the IL4 receptor generates immunity to helminthic infections and enables the inactivation of toxins. Expressed in neurons, IL4R plays a key role in modulating neuronal death through STAT6 activation during ischemic attacks. Stimulating microglial phagocytosis, IL4 enables efficient clearance of apoptotic neurons allowing for repair. Systemic administration of IL4 has been shown to reduce ischemic lesions and improves neurologic function after a stroke.

Properties: Comprised of a short high-affinity hematopoietin receptor chain, IL4R and a common chain of either IL2RG or IL13RA1. IL4 signalling is dependent on the heterodimerization of IL4R with either IL2RG or IL13RA1. A polymorphism in human IL4 (Tyr124Asp) results in inability to bind to IL2RG and thereby initiate IL4 signalling.

Gene Ontology: protein tyrosine kinase activity (GO:0004713); positive regulation of leukocyte differentiation (GO:1902107); JAK-STAT cascade (GO:0007259); transmembrane receptor protein tyrosine kinase activity (GO:0004714); interleukin-4 receptor activity (GO:0004913); interleukin-4-mediated signaling pathway (GO:0035771); positive regulation of tyrosine phosphorylation of STAT protein (GO:0042531); interleukin-4 receptor complex (GO:0016516)

Components:
IL4 (Interleukin-4, UniProt P05112), 1 copy
IL4R (Interleukin-4 receptor subunit alpha, UniProt P24394), 1 copy
IL13RA1 (Interleukin-13 receptor subunit alpha-1, UniProt P78552), 1 copy

Disease: IL4 plays a neuroprotective role in ischemia and reperfusion injury. Neuronal IL4 has been shown to be actively involved in promoting recovery of brain injury after a stroke [EFO:0000712], a condition characterized by the sudden, non-convulsive loss of neurological function due to brain ischemia or intracranial hemorrhages.; Associated with a variety of autoimmune diseases [EFO:0005140] such as allergic asthma, rhinitis, conjunctivitis, and dermatitis.
PDB structures: 1IAR, 3BPN
Evidence: physical interaction evidence used in manual assertion (ECO:0000353); intact:EBI-1644999
References: PMID 35163035, PMID 29416367, PMID 33088684, PMID 32139893, PMID 33062619, PMID 22098734, PMID 18243101, PMID 23103943